One subsystem of iEcolC_1368, a genome-scale metabolic model of Escherichia coli ATCC 8739: 1 reaction and 2 genes.

1. 2,4-dihydroxyhept-2-ene-1,7-dioic acid aldolase, EC 4.1.2.52
   2,4-Dihydroxyhept-2-enedioate => Pyruvate + Succinic semialdehyde  (cytosol)
   Genes: EcolC_3707 and EcolC_1404

Subsystem: Alternate Carbon metabolism